Candidate Homo sapiens genes, from OCR of the figure and alias matching: ARG1, NOS2, ARG2, ODC1

Caption: MicroRNAs can regulate the inflammatory branch of L-arginine uptake and consumption of infected macrophages with Leishmania amazonensis. Cells use L-arginine as one of the markers of macrophage polarization into the M1 or M2 phenotypes. During infection with L. amazonensis, macrophages obtain L-arginine via Cationic Amino Acid Transporters 1 and 2 (CAT1 and CAT2, encoded by the Solute Carrier Transporter family members Slc7a1 and Slc7a2). Once inside, the amino acid can be used by Nitric Oxide Synthase 2 (NOS2) to produce the NO free radical, which kills the parasite when at high levels. L-citrulline is a side product of this reaction. Another use of L-arginine is its metabolism into urea and L-ornithine via Arginase 1 (ARG1). Once converted into L-ornithine, it starts the polyamine synthesis pathway, of which Ornithine Decarboxylase 1 (ODC1) is the first branch enzyme. It is accepted that polyamines promote Leishmania survival and proliferation. L-arginine can also be transported to the mitochondrion, where it is also converted to urea and L-ornithine. However, the effects of this mitochondrial L-ornithine production are still poorly understood in the inflammatory context. This panel was created with BioRender.com online toll.
Paper: miR-294 and miR-410 Negatively Regulate Tnfa, Arginine Transporter Cat1/2, and Nos2 mRNAs in Murine Macrophages Infected with Leishmania amazonensis. Stephanie Maia Acuña, et al. Noncoding RNA. 2022 Feb;8(1):17. PMC8875753, F1
Pathway figure: miR-294 and miR-410 Negatively Regulate Tnfa, Arginine Transporter Cat1/2, and Nos2 mRNAs in Murine Macrophages Infected with Leishmania amazonensis
